Enzyme: CPK5
Species: Arabidopsis thaliana
Database: iPTMnet
Note: the organism is that of the substrates

Substrates (phosphorylation sites) (1):
- WRKY28 (WRKY DNA-binding protein 28): T199 (RLIMS-P); PMID 23425856
